MNXR108439: monoamide of a dicarboxylic acid amidohydrolase

Reaction: Monoamide of dicarboxylate (MNXM12278) + H(+) (MNXM1) + H2O (WATER) = NH4(+) (MNXM729302) + alpha,omega-dicarboxylic acid (MNXM735804)
Mass and charge balanced.
EC numbers: 3.5.1.3 (omega-amidase)

The same reaction in each source database:
- KEGG R03804 (monoamide of a dicarboxylic acid amidohydrolase): Monoamide of dicarboxylate + H2O <=> Dicarboxylate + Ammonia
